EC 1.1.1.6: glycerol dehydrogenase (BRENDA) (part 1 of 4)
Reaction: glycerol + NAD+ = Glycerone + NADH + H+
Class: Oxidoreductases > Acting on the CH-OH group of donors > With NAD+ or NADP+ as acceptor
Synonyms: B4100_2156, CglD, dehydrogenase, glycerol, GDH, GDH2, GLD, Gld3, GldA, GLDH , GlhA, glycerin dehydrogenase, glycerol dehydrogenase, glycerol NAD 2-oxidoreductase, glycerol:NAD+ 2-oxidoreductase, GlyDH, Gro dehydrogenase, GroDHase, GSH, gycerol dehydrogenase, NAD+-dependent glycerol dehydrogenase, NAD-linked glycerol dehydrogenase, NAD-specific glycerol dehydrogenase, TmGlyDH, TTHADH
BRENDA pathways: acetoin degradation; degradation of sugar acids; degradation of sugar alcohols; ethanol fermentation; lipid metabolism; propanol degradation
KEGG pathways: Biosynthesis of secondary metabolites; Butanoate metabolism; Fatty acid degradation; Glycerolipid metabolism; Glycolysis / Gluconeogenesis; Glyoxylate and dicarboxylate metabolism; Microbial metabolism in diverse environments; Propanoate metabolism; Pyruvate metabolism
MetaCyc pathways: (R,R)-butanediol biosynthesis; (R,R)-butanediol degradation; (S)-propane-1,2-diol degradation; (S,S)-butanediol biosynthesis; (S,S)-butanediol degradation; D-galacturonate degradation IV; acetaldehyde biosynthesis I; acetone degradation III (to propane-1,2-diol); acetylene degradation (anaerobic); butanol and isobutanol biosynthesis (engineered); cytidine-5'-diphosphate-glycerol biosynthesis; ethanol degradation I; ethanol degradation II; ethanolamine utilization; ethylene glycol degradation; glycerol degradation II; glycerol degradation III; glycerol degradation V; heterolactic fermentation; meso-butanediol biosynthesis II; methylglyoxal degradation III; mixed acid fermentation; propane degradation I; propane degradation II; pyruvate fermentation to butanol I; pyruvate fermentation to butanol II (engineered); pyruvate fermentation to ethanol I; pyruvate fermentation to ethanol II; pyruvate fermentation to ethanol III; salicin biosynthesis; salicortin biosynthesis; superpathway of fermentation (Chlamydomonas reinhardtii); toluene degradation to benzoate

Altaras, N.E.; Cameron, D.C. Metabolic engineering of a 1,2-propanediol pathway in Escherichia coli (1999), Appl. Environ. Microbiol., 65, 1180-1185.
Organisms: Escherichia coli
Localisation: cytoplasm (soluble, isolation from crude cell extract)

Kong, Y.C.; May, J.W.; Marshall, J.H. Glycerol oxidation and triose reduction by pyridine nucleotide-linked enzyme in the fission yeast Schizosaccharomyces pombe (1985), J. Gen. Microbiol., 131, 1571-1579.
Organisms: Schizosaccharomyces pombe, Schizosaccharomyces pombe 972h-
Natural substrates and products: glycerol + NAD+ -> dihydroxyacetone + NADH + H+ [Schizosaccharomyces pombe, Schizosaccharomyces pombe 972h-]
Cofactors: NAD+ [Schizosaccharomyces pombe]; NADH [Schizosaccharomyces pombe]
Localisation: cytoplasm (soluble, isolation from crude cell extract) [Schizosaccharomyces pombe]
Thermal stability: 50 °C (10 min stable) [Schizosaccharomyces pombe]

Marshall, J.H.; May, J.W.; Sloan, J. Purification and properties of glycerol:NAD+ 2-oxidoreductase (glycerol dehydrogenase) from Schizosaccharomyces pombe (1985), J. Gen. Microbiol., 131, 1581-1588.
Organisms: Schizosaccharomyces pombe
Natural substrates and products: glycerol + NAD+ -> dihydroxyacetone + NADH + H+
Substrates and products: 1,2,3-butanetriol + NAD+ -> 1,3-dihydroxybutane-2-one + NADH; 1,2-butanediol + NAD+ <=> 1-hydroxybutane-2-one + NADH; 1,2-propanediol + NAD+ <=> hydroxyacetone + NADH; 2,3-butanediol + NAD+ <=> 3-hydroxybutane-2-one + NADH; DL-glyceraldehyde + NAD+ -> 3-hydroxypyruvaldehyde + NADH; ethanediol + NAD+ -> glycolaldehyde + NADH; glycerol + NAD+ <=> dihydroxyacetone + NADH + H+; methylglyoxal + NADH -> lactaldehyde + NAD+
Cofactors: NAD+; NADH
Metals and ions: K+; Li+; Mn2+ (increases activity significantly); Zn2+ (increases activity)
Activators (+): iodoacetamide (at 1 mM 140% of the activity without activator, at 10 mM 220% of the activity without activator); N-ethylmaleimide (at 0.1 mM 145% of the activity without activator); NH4+; p-chloromercuribenzoic acid (at 0.1 mM 133% of the activity without activator)
Inhibitors (-): 2-mercaptoethanol; dithiothreitol; EDTA (10 mM); L-cysteine; Li+ (competitive, forward reaction); Na+ (competitive, forward reaction); NADP+ (inhibits oxidation of glycerol)
KM: 0.06 mM for dihydroxyacetone (pH 6.0); 0.12 mM for NADH (pH 6.0); 0.13 mM for NAD+ (pH 10.0); 0.5 mM for glycerol (pH 10.0)
Specific activity: 9.3 µmol/min/mg
Localisation: cytoplasm (soluble, isolation from crude cell extract)
Subunits: octamer (8 * 47000, SDS-PAGE)
Molecular weight: 47000 Da (8 * 47000, SDS-PAGE); 400000 Da (gel filtration)
pH optimum: 5-6 (reduction of dihydroxyacetone); 11-12 (oxidation of glycerol)
pH range: 5.5-9 (pH 5.5: about 70% of maximal activity, pH 9.0: about 45% of maximal activity, reduction of dihydroxyacetone); 9-12 (pH 9.0: about 45% of maximal activity, pH 11-12: maximal activity, oxidation of glycerol)
Storage: -70°C, long term storage; 4°C, in 2 M (NH4)2SO4, 1 M glycerol, several months

Gärtner, G.; Kopperschläger, G. Purification and properties of glycerol dehydrogenase from Candida valida (1984), J. Gen. Microbiol., 130, 3225-3233.
Organisms: Pichia membranifaciens, Pichia membranifaciens H 112
Natural substrates and products: glycerol + NAD+ -> dihydroxyacetone + NADH + H+ [Pichia membranifaciens, Pichia membranifaciens H 112]
Substrates and products: 1,2-propanediol + NAD+ -> hydroxyacetone + NADH [Pichia membranifaciens, Pichia membranifaciens H 112]; DL-glyceraldehyde + NAD+ -> 3-hydroxypyruvaldehyde + NADH [Pichia membranifaciens, Pichia membranifaciens H 112]
Cofactors: NAD+ [Pichia membranifaciens]; NADH [Pichia membranifaciens]
Activators (+): citrate (the enzyme is more active in presence of multivalent anions, citrate, phosphate or sulfate, in comparison to monovalent anions, e.g. acetate or chloride) [Pichia membranifaciens]; phosphate (the enzyme is more active in presence of multivalent anions, citrate, phosphate or sulfate, in comparison to monovalent anions, e.g. acetate or chloride) [Pichia membranifaciens]; SO42- (the enzyme is more active in presence of multivalent anions, citrate, phosphate or sulfate, in comparison to monovalent anions, e.g. acetate or chloride) [Pichia membranifaciens]
Inhibitors (-): 2-amino-2-(hydroxymethyl)-1,3-propanediol (strong inhibition, IC50 2 mM) [Pichia membranifaciens]; 2-mercaptoethanol (strong inhibition, IC50 0.3 mM) [Pichia membranifaciens]; dihydroxyacetone phosphate [Pichia membranifaciens]; dithiothreitol (slight inhibition) [Pichia membranifaciens]; ethylene glycol (strong inhibition, IC50 4 mM) [Pichia membranifaciens]; glycerol 3-phosphate [Pichia membranifaciens]; L-cysteine (slight inhibition) [Pichia membranifaciens]; N-ethylmaleimide (rapid inactivation, IC50: 0.2 mM) [Pichia membranifaciens]; NAD+ [Pichia membranifaciens]; NADH (product inhibition , competitive with NAD+) [Pichia membranifaciens]; NADP+ [Pichia membranifaciens]
Ki: 0.025 mM for NADH (25°C) [Pichia membranifaciens]; 1.09 mM for NAD+ (25°C) [Pichia membranifaciens]
IC50: 0.2 mM for N-ethylmaleimide (rapid inactivation, IC50: 0.2 mM) [Pichia membranifaciens]; 0.3 mM for 2-mercaptoethanol (strong inhibition, IC50 0.3 mM) [Pichia membranifaciens]; 2 mM for 2-amino-2-(hydroxymethyl)-1,3-propanediol (strong inhibition, IC50 2 mM) [Pichia membranifaciens]; 4 mM for ethylene glycol (strong inhibition, IC50 4 mM) [Pichia membranifaciens]
KM: 0.048 mM for NADH (25°C) [Pichia membranifaciens]; 0.14 mM for NAD+ (25°C) [Pichia membranifaciens]; 0.77 mM for dihydroxyacetone (25°C) [Pichia membranifaciens]; 58 mM for glycerol (25°C) [Pichia membranifaciens]
Specific activity: 448 µmol/min/mg [Pichia membranifaciens]
Localisation: cytoplasm (soluble, isolation from crude cell extract) [Pichia membranifaciens]
Subunits: dimer (2 * 38000, SDS-PAGE) [Pichia membranifaciens]
Molecular weight: 38000 Da (2 * 38000, SDS-PAGE) [Pichia membranifaciens]; 76000-80000 Da (gel filtration, PAGE under nondenaturing conditions) [Pichia membranifaciens]
pH optimum: 7.5-8.5 (reduction of dihydroxyacetone, phosphate buffer) [Pichia membranifaciens]; 8 (oxidation of glycerol, tetraethyl ammonium chloride/tetraethylammonium hydroxide buffer) [Pichia membranifaciens]; 9.5-10.5 (oxidation of glycerol, diphosphate buffer) [Pichia membranifaciens]
Temperature optimum: 36 °C [Pichia membranifaciens]
pH stability: 7.5 (most stable) [Pichia membranifaciens]
Storage: -15°C, with 5% culture filtrate or 5% boiled crude cell extract, 10% Ficoll, pH 7.5, stable for 1 month [Pichia membranifaciens]

Nishise, H.; Nagao, A.; Tani, Y.; Yamada, H. Further characterization of glycerol dehydrogenase from Cellulomonas sp. NT3060 (1984), Agric. Biol. Chem., 48, 1603-1609.
Organisms: Cellulomonas sp., Cellulomonas sp. NT3060
Natural substrates and products: glycerol + NAD+ -> dihydroxyacetone + NADH + H+ [Cellulomonas sp., Cellulomonas sp. NT3060]
Substrates and products: 1,2-propanediol + NAD+ <=> hydroxyacetone + NADH [Cellulomonas sp., Cellulomonas sp. NT3060]; 2,3-butanediol + NAD+ <=> 3-hydroxybutane-2-one + NADH [Cellulomonas sp., Cellulomonas sp. NT3060]
Cofactors: NAD+ [Cellulomonas sp.]; NADH [Cellulomonas sp.]
Metals and ions: K+ (oxidation of glycerol os greatly increased) [Cellulomonas sp.]
Activators (+): NH4+ [Cellulomonas sp.]
Inhibitors (-): dihydroxyacetone (noncompatible inhibitor, at saturated level of glycerol) [Cellulomonas sp.]; Hydroxyacetone [Cellulomonas sp.]; NADH [Cellulomonas sp.]
Ki: 11.1 mM for dihydroxyacetone [Cellulomonas sp.]; 11.6 mM for Hydroxyacetone [Cellulomonas sp.]
KM: 0.385 mM for dihydroxyacetone [Cellulomonas sp.]; 10.9 mM for glycerol [Cellulomonas sp.]
Specific activity: 128 µmol/min/mg [Cellulomonas sp.]
Localisation: cytoplasm (soluble, isolation from crude cell extract) [Cellulomonas sp.]
Subunits: octamer (8 * 42000-43000, SDS-PAGE) [Cellulomonas sp.]
Molecular weight: 336000-390000 Da (gel filtration) [Cellulomonas sp.]; 336000-390000 Da (sedimentation equilibrium method) [Cellulomonas sp.]
pH optimum: 5 (reduction of hydroxyacetone) [Cellulomonas sp.]; 6 (reduction of dihydroxyacetone or 3-hydroxybutane-2-one) [Cellulomonas sp.]; 8-8.5 (oxidation of 1,2-propanediol) [Cellulomonas sp.]; 9 (oxidation of glycerol or butanediol) [Cellulomonas sp.]
Temperature optimum: 50 °C (oxidation of glycerol) [Cellulomonas sp.]; 50 °C (oxidation of butanediol) [Cellulomonas sp.]; 65 °C (oxidation of propanediol) [Cellulomonas sp.]

Scharschmidt, M.; Pfleiderer, G.; Metz, H.; Brummer, W. Isolierung und Charakterisierung von Glycerol-Dehydrogenase aus Bacillus megaterium (1983), Hoppe-Seyler's Z. Physiol. Chem., 364, 911-921.
Organisms: Priestia megaterium
Natural substrates and products: glycerol + NAD+ -> dihydroxyacetone + NADH + H+
Substrates and products: 1,2-propanediol + NAD+ -> hydroxyacetone + NADH; erythrite + NAD+ -> ?
Cofactors: NAD+; NADH
Metals and ions: Zn2+ (1.6 mol Zn2+ bound per subunit)
Inhibitors (-): 1,10-phenanthroline; 2,2'-bipyridyl; 3,4-dimercaptotoluol; 8-hydroxyquinoline; diphosphate; EDTA; Imidazol; pyridin-2,6-dicarboxylic acid
KM: 0.3 mM for NAD+ (pH 9.0, 25°C); 1.4 mM for glycerol (pH 9.0, 25°C)
Specific activity: 58.1 µmol/min/mg
Localisation: cytoplasm (soluble, isolation from crude cell extract)
Subunits: tetramer (4 * 38000, SDS-PAGE)
Molecular weight: 38000 Da (4 * 38000, SDS-PAGE); 156000-160000 Da (density gradient centrifugation, gel filtration)
pH optimum: 9
Thermal stability: 70 °C (30 min stable)

Sasaki, I.; Itoh, N.; Goto, H.; Yamamoto, R.; Tanaka, H.; Yamshita, K.; Yamashita J.; Horio, T. Specific affinity of glycerol dehydrogenase from Geotrichum candidium for 10-carboxydecyl-sepharose: its application to chromatography for purification of the enzyme (1982), J. Biochem., 91, 211-217.
Organisms: Geotrichum candidum
Inhibitors (-): ADP (3 mM, 10% inhibition); AMP (3 mM, 13% inhibition); ATP (3 mM, 6% inhibition); NADP+
Specific activity: 41.2 µmol/min/mg
Localisation: cytoplasm (soluble, isolation from crude cell extract)

Yamada H.; Nagao, A.; Nishise, H.; Tani, Y. Glycerol dehydrogenase from Cellulomonas sp. NT 3060: purification and characterization (1982), Agric. Biol. Chem., 46, 2333-2339.
Organisms: Cellulomonas sp., Cellulomonas sp. NT3060
Natural substrates and products: glycerol + NAD+ -> dihydroxyacetone + NADH + H+ [Cellulomonas sp., Cellulomonas sp. NT3060]
Substrates and products: 1,2-propanediol + NAD+ -> hydroxyacetone + NADH (relative activity is 116% compared to oxidation of glycerol) [Cellulomonas sp., Cellulomonas sp. NT3060]; 1,3-butanediol + NAD+ -> ? (relative activity is 6.5% compared to oxidation of glycerol) [Cellulomonas sp.]; 1,3-propanediol + NAD+ -> ? (relative rate of oxidation is 18% compared to oxidation of glycerol) [Cellulomonas sp.]; 1,4-butanediol + NAD+ -> ? (relative activity is 0.3% compared to oxidation of glycerol) [Cellulomonas sp.]; 2,3-butanediol + NAD+ -> 3-hydroxybutane-2-one + NADH [Cellulomonas sp., Cellulomonas sp. NT3060]; DL-alpha-glycerophosphate + NAD+ -> ? (oxidation at 16% compared to oxidation of glycerol) [Cellulomonas sp.]; DL-glyceraldehyde + NAD+ -> 3-hydroxypyruvaldehyde + NADH [Cellulomonas sp.]; ethanediol + NAD+ <=> glycolaldehyde + NADH (product: reduction at concentration of 50 mM) [Cellulomonas sp., Cellulomonas sp. NT3060]; ethylene glycol + NAD+ -> ? [Cellulomonas sp.]; glycerol + NAD+ <=> dihydroxyacetone + NADH + H+ [Cellulomonas sp., Cellulomonas sp. NT3060]; glycerol-alpha-monochlorohydrin + NAD+ -> ? (relative rate of oxidation is 71% compared to oxidation of glycerol) [Cellulomonas sp.]
Cofactors: NAD+ [Cellulomonas sp.]; NADH [Cellulomonas sp.]
Metals and ions: K+ (oxidation of glycerol os greatly increased) [Cellulomonas sp.]; Li+ (oxidation slightly increased) [Cellulomonas sp.]; Na+ (oxidation and reduction slightly increased) [Cellulomonas sp.]; Rb+ (oxidation greatly increased) [Cellulomonas sp.]
Activators (+): NH4+ (oxidation and reduction greatly increased) [Cellulomonas sp.]
Inhibitors (-): 1,10-phenanthroline (1 mM) [Cellulomonas sp.]; Cd2+ (strongly inhibitory) [Cellulomonas sp.]; Cu2+ (strong inhibition) [Cellulomonas sp.]; dihydroxyacetone (above 0.5 mM) [Cellulomonas sp.]; Fe3+ [Cellulomonas sp.]; K+ (reduction of dihydroxyacetone) [Cellulomonas sp.]; p-chloromercuribenzoate [Cellulomonas sp.]; sodium tetraborate (1 mM, 53% inhibition) [Cellulomonas sp.]; Zn2+ (strong inhibitory) [Cellulomonas sp.]
KM: 0.089 mM for NAD+ (pH 9.0, 25°C) [Cellulomonas sp.]; 0.385 mM for dihydroxyacetone (pH 6.0, 25°C) [Cellulomonas sp.]; 10.9 mM for glycerol (pH 9.0, 25°C) [Cellulomonas sp.]
Specific activity: 138 µmol/min/mg [Cellulomonas sp.]
Localisation: cytoplasm (soluble, isolation from crude cell extract) [Cellulomonas sp.]
pH optimum: 6 (reaction of dihydroxyacetone) [Cellulomonas sp.]; 9 (oxidation of glycerol) [Cellulomonas sp.]
pH range: 4.8-7.8 (pH 4.8: about 40% of maximal activity, pH 7.8: about 50% of maximal activity, reduction of dihydroxyacetone) [Cellulomonas sp.]; 7-10 (pH 7.0: about 60% of maximal activity, pH 10.0: about 85% of maximal activity, oxidation of glycerol) [Cellulomonas sp.]
Temperature optimum: 50 °C (oxidation of glycerol) [Cellulomonas sp.]
pH stability: 5.5-10 (30°C, 60 min, stable) [Cellulomonas sp.]
Thermal stability: 30 °C (60 min, stable in the pH range pH 5.5-10) [Cellulomonas sp.]; 50 °C (15 min, stable around pH 7.0) [Cellulomonas sp.]

Yamada, H.; Nagao, A.; Tani, Y. Crystallisation of glycerol dehydrogenase (1980), Agric. Biol. Chem., 44, 471-472.
Organisms: Cellulomonas sp.
Inhibitors (-): Cu2+
Localisation: cytoplasm (soluble, isolation from crude cell extract)
Subunits: octamer (8 * 42000-43000, SDS-PAGE)
Molecular weight: 336000-390000 Da (gel filtration)

Ruch, F.E.; Lin, E.C.C.; Kowit, J.D.; Tang, C.T.; Goldberg, A.L. In vivo inactivation of glycerol dehydrogenase in Klebsiella aerogenes: properties of active and inactivated proteins (1980), J. Bacteriol., 141, 1077-1085.
Organisms: Klebsiella aerogenes, Klebsiella aerogenes 2103
Specific activity: 49 µmol/min/mg [Klebsiella aerogenes]
Localisation: cytoplasm (soluble, isolation from crude cell extract) [Klebsiella aerogenes]
Subunits: dimer (2 or 4 * 40000, SDS-PAGE) [Klebsiella aerogenes]; tetramer (2 or 4 * 40000, SDS-PAGE) [Klebsiella aerogenes]
Molecular weight: 40000 Da (2 or 4 * 40000, SDS-PAGE) [Klebsiella aerogenes]; 180000 Da (gel filtration) [Klebsiella aerogenes]

McGregor, W.G.; Philips, J.; Suelter, C.H. Purification and kinetic characterization of a monovalent cation-activated glycerol dehydrogenase from Aerobacter aerogenes (1974), J. Biol. Chem., 249, 3132-3139.
Organisms: Klebsiella aerogenes, Klebsiella aerogenes 1033
Substrates and products: glycerol + NAD+ -> dihydroxyacetone + NADH + H+ [Klebsiella aerogenes, Klebsiella aerogenes 1033]
Metals and ions: K+ (activates) [Klebsiella aerogenes]; Rb+ (activates) [Klebsiella aerogenes]; Tl+ (activates) [Klebsiella aerogenes]
Activators (+): 1,10-phenanthroline (at 1.85 mM 135% of the activity without activator) [Klebsiella aerogenes]; 2-mercaptoethanol (1 mM, slight activation) [Klebsiella aerogenes]; 8-Quinolinol (1 mM, slight activation) [Klebsiella aerogenes]; dithioerythritol (1 mM, slight activation) [Klebsiella aerogenes]; NH4+ [Klebsiella aerogenes]
Inhibitors (-): 2-mercaptoethanol (strongly inhibitory at 100 mM, but slight activation in lower concentration, 1 mM) [Klebsiella aerogenes]; 8-Quinolinol (1 mM, 10 mM) [Klebsiella aerogenes]; dithioerythritol (10 mM) [Klebsiella aerogenes]; EDTA (3 mM, 30 mM) [Klebsiella aerogenes]; iodoacetamide (strong inhibition, 10 mM) [Klebsiella aerogenes]; N-ethylmaleimide [Klebsiella aerogenes]
KM: 74.3 mM for glycerol (in the presence of NH4+) [Klebsiella aerogenes]
Specific activity: 35 µmol/min/mg [Klebsiella aerogenes]
Localisation: cytoplasm (soluble, isolation from crude cell extract) [Klebsiella aerogenes]

Lin, E.C.C.; Magasanik, B. The activation of glycerol dehydrogenase from Aerobacter aerogenes by monovalent cations (1960), J. Biol. Chem., 235, 1820-1823.
Organisms: Klebsiella aerogenes, Klebsiella aerogenes P14
Natural substrates and products: glycerol + NAD+ -> dihydroxyacetone + NADH + H+ [Klebsiella aerogenes, Klebsiella aerogenes P14]
Substrates and products: 1,2-propanediol + NAD+ -> hydroxyacetone + NADH [Klebsiella aerogenes, Klebsiella aerogenes P14]; 1,3-dichloro-2-propanol + NAD+ -> 1,3-dichloro-2-propanone + NADH [Klebsiella aerogenes, Klebsiella aerogenes P14]; 1-chloro-2,3-propanediol + NAD+ -> ? [Klebsiella aerogenes, Klebsiella aerogenes P14]; glycerol-alpha-monomethyl ether + NAD+ -> ? [Klebsiella aerogenes, Klebsiella aerogenes P14]
Cofactors: NAD+ [Klebsiella aerogenes]; NADH [Klebsiella aerogenes]
Activators (+): NH4+ [Klebsiella aerogenes]
Inhibitors (-): 2,2'-bipyridyl (powerful inhibition) [Klebsiella aerogenes]; 8-Quinolinol [Klebsiella aerogenes]; diethyldithiocarbamate (slight inhibition, 2 mM, 10 mM) [Klebsiella aerogenes]; EDTA (slight inhibition, 10 mM) [Klebsiella aerogenes]; Zn2+ (50% inhibition at 0.021 mM) [Klebsiella aerogenes]
Specific activity: 16 µmol/min/mg [Klebsiella aerogenes]
Localisation: cytoplasm (soluble, isolation from crude cell extract) [Klebsiella aerogenes]
pH optimum: 9 (oxidation of glycerol) [Klebsiella aerogenes]
pH range: 9-11 (pH 9.0: maximal activity, pH 11.0.: nearly inactive, oxidation of glycerol) [Klebsiella aerogenes]

Burton, R.M. Glycerol dehydrogenase from Aerobacter aerogenes (1955), Methods Enzymol., 1, 397-400.
Organisms: Klebsiella aerogenes
Natural substrates and products: glycerol + NAD+ -> dihydroxyacetone + NADH + H+
Substrates and products: 1,2-propanediol + NAD+ -> hydroxyacetone + NADH (as active as glycerol); 1,3-propanediol + NAD+ -> ? (relative rate of oxidation is 37% compared to oxidation of glycerol); 1,4-butanediol + NAD+ -> ? (relative activity 17% compared to oxidation of glycerol); 2,3-butanediol + NAD+ -> 3-hydroxybutane-2-one + NADH (as active as glycerol); beta-glycerophosphate + NAD+ -> ? (relative activity is 2% compared to oxidation of glycerol); diglycerol + NAD+ -> ? (relative activity is 21% compared to oxidation of glycerol); DL-alpha-glycerophosphate + NAD+ -> ? (relative activity 11%compared to oxidation of glycerol); DL-glyceraldehyde + NAD+ -> 3-hydroxypyruvaldehyde + NADH (relative rate of reduction is 14%compared to reduction of dihydroxyacetone); ethanol + NAD+ -> acetaldehyde + NADH (relative activity is 1% compared to oxidation of glycerol); ethylene glycol + NAD+ -> ? (relative activity is 20% compared to oxidation of glycerol); glycerol-alpha-monochlorohydrin + NAD+ -> ? (relative rate of oxidation is 26% compared to oxidation of glycerol); hydroxy-2-propanone + NADH -> propylene glycol + NAD+ (relative activity is 27% compared to oxidation of glycerol); i-inositol + NAD+ -> ? (relative activity is 18% compared to oxidation of glycerol); isopropanol + NAD+ -> acetone + NADH (relative activity is 17% compared to oxidation of glycerol); methylglyoxal + NADH -> lactaldehyde + NAD+ (relative rate of reduction is 56% compared to reduction of dihydroxyacetone); sorbitol + NAD+ -> ? (relative activity is 3% compared to oxidation of glycerol)
Cofactors: NAD+; NADH
Activators (+): NH4+
KM: 0.014 mM for NADH; 0.15 mM for NAD+; 1.3 mM for dihydroxyacetone; 39 mM for glycerol
Specific activity: 82 µmol/min/mg
Localisation: cytoplasm (soluble, isolation from crude cell extract)
pH range: 6.8-11 (the initial rate of reaction increases upon increasing the pH from pH 6.8 to 11.0, past pH 11.0 the initial rate falls rapidly, oxidation of glycerol)
pH stability: 4 (25°C, 10 min, 30% loss of activity); 7.5 (25°C, 10 min, maximal stability, 10% loss of activity); 10 (25°C, 10 min, 40% loss of activity)
Storage: frozen, retains about 42% of initial activity for 2 months

Asnis, R.A.; Brodie, A.F. A glycerol dehydrogenase from Escherichia coli (1953), J. Biol. Chem., 203, 153-159.
Organisms: Escherichia coli, Escherichia coli ECFS
Inhibitors (-): Cu2+ [Escherichia coli]; Fe3+ [Escherichia coli]; p-chloromercuribenzoate (95% inhibition at 0.01 mM) [Escherichia coli]; Zn2+ (over 90% inhibition at 0.01 mM) [Escherichia coli]
Localisation: cytoplasm (soluble, isolation from crude cell extract) [Escherichia coli]
pH optimum: 10 (oxidation of glycerol) [Escherichia coli]
pH range: 8-10.5 (pH 8.0: about 40% of maximal activity, pH 10.5: about 70% of maximal activity, oxidation of glycerol) [Escherichia coli]
Thermal stability: 75 °C (10 min stable) [Escherichia coli]
Storage: 0-5°C, 50 to 55% loss of original activity within 48 h [Escherichia coli]

Nishise, H.; Maehashi, S.; Yamada, H.; Tani, Y. Effects of organic solvents and chemical modification on the activity of glycerol dehydrogenase (1987), Agric. Biol. Chem., 51, 3347-3353.
Organisms: Cellulomonas sp., Cellulomonas sp. NT3060
Natural substrates and products: glycerol + NAD+ -> dihydroxyacetone + NADH + H+ [Cellulomonas sp., Cellulomonas sp. NT3060]
Substrates and products: 1,2-propanediol + NAD+ -> hydroxyacetone + NADH [Cellulomonas sp., Cellulomonas sp. NT3060]; 2,3-butanediol + NAD+ -> 3-hydroxybutane-2-one + NADH [Cellulomonas sp., Cellulomonas sp. NT3060]
Cofactors: NAD+ [Cellulomonas sp.]; NADH [Cellulomonas sp.]
Inhibitors (-): 1-ethyl-3(3-dimethylaminopropyl)carbodiimide [Cellulomonas sp.]; 2,4,6-Trinitrobenzene sulfonate [Cellulomonas sp.]; acetone (inactivation, enzyme regains activity after removal of ketone) [Cellulomonas sp.]; Anhitol 24B [Cellulomonas sp.]; catechol (i.e. 1,2-butanediol, inactivation, enzyme regains activity after removal of alcohol) [Cellulomonas sp.]; Cetylpyridinium chloride (strong inhibition at low concentration) [Cellulomonas sp.]; cetyltrimethylammonium bromide (strong inhibition at low concentration) [Cellulomonas sp.]; D-xylose [Cellulomonas sp.]; diacetyl (inactivation, enzyme regains activity after removal of ketone) [Cellulomonas sp.]; dimethylformamide (inactivation) [Cellulomonas sp.]; Dimethylsulfoxide (inactivation) [Cellulomonas sp.]; dioxane (inactivation, enzyme regains activity after removal of ketone) [Cellulomonas sp.]; DTNB [Cellulomonas sp.]; ethanol (10% v/v: 25-75% loss of activity, depending on substrate, enzyme regains activity after removal of alcohol) [Cellulomonas sp.]; iodoacetate [Cellulomonas sp.]; isobutanol (5% v/v: 0-50% loss of activity, depending on substrate, enzyme regains activity after removal of alcohol) [Cellulomonas sp.]; meso-erythritol [Cellulomonas sp.]; methanol (10% v/v: 25-75% loss of activity, 5% v/v, 50-95% loss of activity, depending on substrate, enzyme regains activity after removal of alcohol) [Cellulomonas sp.]; methylene blue (enzyme activity is decreased by photooxidation) [Cellulomonas sp.]; n-amyl alcohol (2% v/v: 0-50% loss of activity, depending on substrate, enzyme regains activity after removal of alcohol) [Cellulomonas sp.]; n-butanol (5% v/v: 0-50% loss of activity, depending on substrate, enzyme regains activity after removal of alcohol) [Cellulomonas sp.]; n-Propanol (5% v/v: 25-60% loss of activity, depending on substrate, enzyme regains activity after removal of alcohol) [Cellulomonas sp.]; PCMB [Cellulomonas sp.]; Sodium dodecyl sulfate [Cellulomonas sp.]; sucrose [Cellulomonas sp.]
KM: 0.0238 mM for 2,3-Butanediol [Cellulomonas sp.]; 0.202 mM for 1,2-propanediol [Cellulomonas sp.]; 10.9 mM for glycerol [Cellulomonas sp.]
Localisation: cytoplasm (soluble, isolation from crude cell extract) [Cellulomonas sp.]

Malaoui, H.; Marczak, R. Separation and characterization of the 1,3-propanediol and glycerol dehydrogenase activities from Clostridium butyricum E5 wild-type and mutant D (2001), J. Appl. Microbiol., 90, 1006-1014.
Organisms: Clostridium butyricum, Clostridium butyricum E5
Protein: mutant D [Clostridium butyricum, Clostridium butyricum E5]
Substrates and products: 1,3-propanediol + NAD+ -> ? [Clostridium butyricum, Clostridium butyricum E5]; 2,3-butanediol + NAD+ -> 3-hydroxybutane-2-one + NADH [Clostridium butyricum, Clostridium butyricum E5]; 3-hydroxypropionaldehyde + NADH -> propan-1,3-diol + NAD+ [Clostridium butyricum]; acetaldehyde + NADH + H+ -> ethanol + NAD+ [Clostridium butyricum, Clostridium butyricum E5]; dihydroxyacetone + NADH + H+ <=> glycerol + NAD+ [Clostridium butyricum]; DL-glyceraldehyde + NADH -> glycerol + NAD+ [Clostridium butyricum, Clostridium butyricum E5]; N-butyraldehyde + NADH -> 1-butanol + NAD+ [Clostridium butyricum]; propionaldehyde + NADH -> 1-propanol + NAD+ [Clostridium butyricum]
Metals and ions: Ca2+ (1 mM, stimulates 64.5% compared to 1 mM Mn2+) [Clostridium butyricum]; Fe2+ (1 mM, stimulates 26.3% compared to 1 mM Mn2+) [Clostridium butyricum]; Mn2+ (1 mM, activates) [Clostridium butyricum]
KM: 0.08 mM for NADH (pH 9.1, 37°C, wild-type enzyme) [Clostridium butyricum]; 0.12 mM for NADH (pH 9.1, 37°C, mutant D) [Clostridium butyricum]; 1.18 mM for dihydroxyacetone (pH 9.1, 37°C, wild-type enzyme) [Clostridium butyricum]; 1.18 mM for dihydroxyacetone (wild type enzyme, at pH 9.1 and 37°C) [Clostridium butyricum]; 2 mM for dihydroxyacetone (pH 9.1, 37°C, mutant D) [Clostridium butyricum]; 2 mM for dihydroxyacetone (mutant enzyme E5-MD, at pH 9.1 and 37°C) [Clostridium butyricum]; 4.07 mM for NAD+ (pH 9.7, 37°C, wild-type enzyme) [Clostridium butyricum]; 4.7 mM for NAD+ (pH 9.7, 37°C, mutant D) [Clostridium butyricum]; 73.3 mM for glycerol (pH 9.7, 37°C, mutant D 76.3 mM) [Clostridium butyricum]; 91.7 mM for glycerol (pH 9.7, 37°C, wild-type enzyme) [Clostridium butyricum]
Localisation: cytoplasm (soluble, isolation from crude cell extract) [Clostridium butyricum]
Molecular weight: 181000 Da (gel filtration) [Clostridium butyricum]
pH optimum: 7.2 (oxidation of glycerol, wild-type enzyme) [Clostridium butyricum]; 7.5 (oxidation of glycerol, mutant D) [Clostridium butyricum]; 8.3 (reduction of dihydroxyacetone, mutant D) [Clostridium butyricum]; 8.6 (reduction of dihydroxyacetone, wild-type enzyme) [Clostridium butyricum]

Leichus, B.N.; Blanchard, J.S. Isotopic analysis of the reaction catalyzed by glycerol dehydrogenase (1994), Biochemistry, 33, 14642-14649.
Organisms: Cellulomonas sp.
Natural substrates and products: glycerol + NAD+ -> dihydroxyacetone + NADH + H+
Substrates and products: 1,2-propanediol + NAD+ -> hydroxyacetone + NADH (105% of the activity with glycerol); 3-amino-1,2-propanediol + NAD+ -> ? (104% of the activity with glycerol); 3-bromo-1,2-propanediol + NAD+ -> ? (109% of the activity with glycerol); 3-chloro-1,2-propanediol + NAD+ -> ? (130% of the activity with glycerol); 3-mercapto-1,2-propanediol + NAD+ -> ? (155% of the activity with glycerol); glycerol + NAD+ <=> dihydroxyacetone + NADH + H+; R-1-amino-2-propanol + NAD+ -> ? (33% of the activity with glycerol); S-1-amino-2-propanol + NAD+ -> ? (9% of the activity with glycerol)
Cofactors: NAD+; NADH
Metals and ions: K+ (required for enzymatic activity and glycerol binding)
Inhibitors (-): 1,3-Propanediol (competitive inhibitor versus glycerol in direction of glycerol oxidation, noncompetitive inhibitor versus NAD+, competitive inhibitor versus dihydroxyacetone in direction of glycerol reduction, noncompetitive inhibitor versus NADH); NADH (competitive inhibitor versus NAD+ in direction of glycerol oxidation, noncompetitive inhibitor versus glycerol)
KM: 0.06 mM for 1,2-propanediol (pH 8.8, 25°C); 4 mM for 3-mercapto-1,2-propanediol (pH 8.8, 25°C); 4.4 mM for R-1-amino-2-propanol (pH 8.8, 25°C); 5.1 mM for glycerol (pH 8.8, 25°C); 6 mM for 3-Chloro-1,2-propanediol (pH 8.8, 25°C); 6.1 mM for 3-bromo-1,2-propanediol (pH 8.8, 25°C); 180 mM for 3-amino-1,2-propanediol (pH 8.8, 25°C); 500 mM for S-1-amino-2-propanol (pH 8.8, 25°C)
Localisation: cytoplasm (soluble, isolation from crude cell extract)
Subunits: octamer (8 * 39500, SDS-PAGE)
Molecular weight: 39500 Da (8 * 39500, SDS-PAGE); 324000 Da (gel filtration)

Liyanage, H.; Kashket, S.; Young, M.; Kashket, E.R. Clostridium beijerinckii and Clostridium difficile detoxify methylglyoxal by a novel mechanism involving glycerol dehydrogenase (2001), Appl. Environ. Microbiol., 67, 2004-2010.
Organisms: Clostridioides difficile, Clostridium beijerinckii
Localisation: cytoplasm (soluble, isolation from crude cell extract) [Clostridium beijerinckii, Clostridioides difficile]

Burke, J.; Ruzheinikov, S.N.; Sedelnikova, S.; Baker, P.J.; Holmes, D.; Muir, N.M.; Gore, M.G.; Rice, D.W. Purification, crystallisation and quaternary structure analysis of a glycerol dehydrogenase S305C mutant from Bacillus stearothermophilus (2001), Acta Crystallogr. Sect. D, 57, 165-167.
Organisms: Geobacillus stearothermophilus
Metals and ions: Zn2+ (enzyme is dependent on Zn2+)
Localisation: cytoplasm (soluble, isolation from crude cell extract)
Variants: S305C (S305C mutant used for crystallisation)
Molecular weight: 39500 Da
Crystal structure: crystal obtained by hanging-drop vaour-diffusion method, S305C mutant
Purification: recombinant mutant enzyme S305C

Yamada-Onodera, K.; Yamamoto, H.; Emoto, E.; Kawahara, N.; Tani, Y. Characterisation of glycerol dehydrogenase from a methylotrophic yeast, Hansenula polymorpha Dl-1, and its gene cloning (2002), Acta Biotechnol., 22, 337-353.
Organisms: Ogataea angusta, Ogataea angusta DL-1
Protein: induced by growth on methanol or glycerol [Ogataea angusta, Ogataea angusta DL-1]
Substrates and products: (2R,3R)-2,3-butanediol + NAD+ -> ? + NADH (better substrate than glycerol) [Ogataea angusta, Ogataea angusta DL-1]; (R)-1,2-propanediol + NAD+ -> ? + NADH (better substrate than glycerol) [Ogataea angusta, Ogataea angusta DL-1]; glycerol + NAD+ <=> glycerone + NADH + H+ [Ogataea angusta, Ogataea angusta DL-1]; glycerone + NADH + H+ <=> glycerol + NAD+ [Ogataea angusta, Ogataea angusta DL-1]; no substrate: 1,3-propanediol, ethanol, 1-propanol, 2-propanol, propionic acid, 1,4-butanediol, sorbitol, L-iditol. Stereospecificity for R-form [Ogataea angusta, Ogataea angusta DL-1]
Cofactors: NAD+ [Ogataea angusta]; NADH [Ogataea angusta]
Metals and ions: Zn2+ [Ogataea angusta]
Inhibitors (-): 2,2'dipyridyl (1 mM, complete inhibition) [Ogataea angusta]; CuCl2 (strong) [Ogataea angusta]; FeCl3 (strong) [Ogataea angusta]; HgCl2 (strong) [Ogataea angusta]; p-hydroxymercuribenzoate (0.1 mM, strong) [Ogataea angusta]; Phenanthroline (1 mM, complete inhibition) [Ogataea angusta]
KM: 4.87 mM for dihydroxyacetone [Ogataea angusta]; 118 mM for glycerol [Ogataea angusta]
Subunits: dimer (2 * 36000, SDS-PAGE) [Ogataea angusta]
Molecular weight: 36000 Da (2 * 36000, SDS-PAGE) [Ogataea angusta]; 72000 Da (gel filtration) [Ogataea angusta]
pH optimum: 10 [Ogataea angusta]
Temperature optimum: 30 °C [Ogataea angusta]